Glutamine (cpd00253) in ModelSEED biochemistry

formula C5H10N2O3, charge 0, mass 146.0; SMILES NC(=O)CCC([NH3+])C(=O)[O-]; InChIKey ZDXPYRJPNDTMRX-UHFFFAOYSA-N

Synonyms: 2-Aminoglutaramic acid

KEGG C00303

Formed in:
- H2O [inside] + ATP [inside] + Glutamine [outside] => ADP [inside] + Phosphate [inside] + H+ [inside] + Glutamine [inside] (rxn05196)
- ATP + NH3 + L-Glutamate <=> ADP + Phosphate + H+ + Glutamine (rxn33952, EC 6.3.1.2)
- 2 L-Glutamate + 2 Oxidizedferredoxin <=> 2-Oxoglutarate + 2 H+ + Glutamine + 2 Reducedferredoxin (rxn33968, EC 1.4.7.1)
- PPi + AMP + GMP => H2O + ATP + Glutamine + XMP (rxn34064, EC 6.3.5.2)
- ADP [inside] + Glutamine [outside] => ATP [inside] + Glutamine [inside] (rxn34114)
- ADP [inside] + Glutamine [inside] => ATP [inside] + Glutamine [outside] (rxn34115)
Consumed in:
- H2O [inside] + ATP [inside] + Glutamine [outside] => ADP [inside] + Phosphate [inside] + L-Glutamine [inside] + H+ [inside] (rxn11233)
- ATP + Glutamine + Aspartate => PPi + AMP + L-Glutamate + Asparagine (rxn33951, EC 6.3.5.4)
- NADPH + 2-Oxoglutarate + H+ + Glutamine => NADP + 2 L-Glutamate (rxn33967, EC 1.4.1.13)
- Chorismate + Glutamine <=> L-Glutamate + ADC (rxn33973, EC 6.3.5.8)
- H2O + 2 ATP + H2CO3 + Glutamine + Ornithine <=> 2 ADP + 2 Phosphate + L-Glutamate + 3 H+ + Citrulline (rxn33987, EC 2.1.3.3, 6.3.5.5)
- PRPP + Chorismate + Glutamine => PPi + Pyruvate + L-Glutamate + H+ + N-5-phosphoribosyl-anthranilate (rxn33991, EC 2.4.2.18, 4.1.3.27)
- Glutamine + phosphoribulosylformimino-AICAR-phosphate => H2O + L-Glutamate + imidazole acetol-phosphate + AICAR (rxn33998, EC 2.4.2.-, 4.2.1.19)
- 2 H2O + 2 ATP + CO2 + Glutamine <=> 2 ADP + Phosphate + L-Glutamate + 3 H+ + Carbamoylphosphate (rxn34026, EC 6.3.5.5)
- H2O + PRPP + Glutamine => PPi + L-Glutamate + 5-Phosphoribosylamine (rxn34051, EC 2.4.2.14)
- H2O + ATP + Glutamine + N-Formyl-GAR => ADP + Phosphate + L-Glutamate + H+ + 5'-Phosphoribosylformylglycinamidine (rxn34055, EC 6.3.5.3)